APLF: innate immunity interactions
Curated in InnateDB. Organism: Homo sapiens.

- APP interacts with APLF (physical association). protein array, PMID 21832049